Pathway: glycolysis
Organism: Rhizobium rhizogenes (strain K84 / ATCC BAA-868) (Agrobacterium radiobacter)

Class: Carbohydrate degradation

Sub-pathway: D-glyceraldehyde 3-phosphate and glycerone phosphate from D-glucose
Step 2 of 4: Glucose-6-phosphate isomerase, gene pgi (Arad_0744), UniProt B9J8H9, EC 5.3.1.9
  alpha-D-glucose 6-phosphate = beta-D-fructose 6-phosphate [RHEA:11816]
  Location: Cytoplasm
  Function: Catalyzes the reversible isomerization of glucose-6-phosphate to fructose-6-phosphate.
  Evidence for the pathway: by sequence model

Sub-pathway: pyruvate from D-glyceraldehyde 3-phosphate
Step 3 of 5: 2,3-bisphosphoglycerate-dependent phosphoglycerate mutase, gene gpmA (Arad_0294), UniProt B9J6R3, EC 5.4.2.11
  (2R)-2-phosphoglycerate = (2R)-3-phosphoglycerate [RHEA:15901]
  Evidence for the pathway: by sequence model
Step 4 of 5: Enolase, gene eno (Arad_2243), UniProt B9JEY7, EC 4.2.1.11
  (2R)-2-phosphoglycerate = phosphoenolpyruvate + H2O [RHEA:10164]
  Cofactors: Mg(2+)
  Location: Cytoplasm. Secreted. Cell surface
  Function: Catalyzes the reversible conversion of 2-phosphoglycerate (2-PG) into phosphoenolpyruvate (PEP). It is essential for the degradation of carbohydrates via glycolysis.
  Evidence for the pathway: by sequence model
